Maple Syrup Urine Disease

Organism: Homo sapiens
Source: Reactome R-HSA-9865114

Part of: Diseases of branched-chain amino acid catabolism
Sub-pathways:
- Loss-of-function mutations in BCKDHA or BCKDHB cause MSUD
- Loss-of-function mutations in DBT cause MSUD2
- Loss-of-function mutations in DLD cause MSUD3/DLDD
- H139Hfs13* PPM1K causes a mild variant of MSUD

The branched-chain alpha ketoacid dehydrogenase complex (BCKDH) catalyzes the oxidative decarboxylation of branched-chain keto acids in the mitochondrial matrix as the second step in the degradation of branched-chain amino acids (BCAAs) leucine, valine and isoleucine, providing acetyl CoA and succinyl CoA intermediates for the Krebs Cycle (reviewed in Strauss et al, 2020; Zhang et al, 2023).
BCKDH is a multi-enzyme complex consisting of three sub-complexes, the E2 transacylase, the E1 decarboxylase and the E3 dehydrogenase. The core of BCKDH is the E2 transacylase domain, made up of 24 copies of Dihydrolipoamide Branched-chain Transacylase (DBT) arranged in octahedral symmetry. Surrounding the E2 core are 12 copies of the E1 decarboxylase tetramer (each of which consists of a dimer of BCKDHA and a dimer of BCKDHB) and six copies of the E3 dehydrogenase (each consisting of a dimer of Dihydrolipoyl Dehydrogenase (DLD)). The E3 subcomplex is not specific to BCKDH but is also a component of the pyruvate dehydrogenase complex (PDC) and the alpha-ketoglutarate dehydrogenase complex (alpha-KGDC) (Chang et al, 2002; Brautigam et al, 2005; Aevarsson et al, 2000; reviewed in Biswas et al, 2019; Strauss et al, 2020).
In addition to the E1, E2 and E3 components, the BCKDH complex also depends on other cofactors- lipoamide for the function of the E2 transacylase, thiamine diphosphate and potassium for the function of the E1 decarboxylase and FAD and NAD+ for the function of the E3 dehydrogenase (Chang et al, 2002; Brautigam et al, 2005; Aevarsson et al, 2000; reviewed in Biswas et al, 2019; Strauss et al, 2020).
The activity of BCKDH is regulated by the association of BCKD kinase (BCKDK) and protein phosphatase 1K (PPM1K) with the macromolecular complex (Reed et al, 1985). Phosphorylation of BCKDHB S342 by BCKDK inhibits the catalytic activity of BCKDH, while PPM1K-mediated dephosphorylation activates it (Li et al, 2004; Wynn et al, 2004; Wynn et al, 2012). BCKDK is itself negatively regulated by thiamine (Chuang et al, 2006).
Structures for each of the subcomplexes of human BCKDH have been solved, and the complex has a total molecular mass on the order of 4 million Da (Chang et al, 2002; Brautigam et al, 2005; Aevarsson et al, 2000).
Loss-of-function mutations in the BCKDHA, BCKDHB and DBT genes disrupt the stability and the activity of the BCKDH complex, causing an accumulation of branched-chain keto-acids that causes the characteristic odor associated with Maple Syrup Urine disease (MSUD), an inborn error of metabolism with a prevalence of 1:185,000 live births (reviewed in Strauss et al, 2020; Biswas et al, 2019). MSUD is an autosomal recessive disorder and in its classic neonatal form is characterized by a maple syrup odor to the urine, poor feeding, mental and physical retardation, lethargy, seizures, coma and death. Classic MSUD, like the intermediate, intermittent and thiamine-responsive forms described below, may arise as a result of mutations in any of BCKDHA, BCKDHB or DBT. Classic MSUD is characterized by the lowest (~0-3%) residual enzymatic activity of all the forms, and presents clinically during the neonatal period. An intermediate form (residual activity ~3-30%) manifests clinically many months after birth with signs of mental retardation and developmental delay. Patients with the intermittent form of MSUD have normal levels of BCAA and BCKA and normal development and physiology while healthy, but are triggered into manifesting symptoms of MSUD when stressed by, for instance, infection. The existence of a thiamine-responsive form of MSUD, in which symptoms are alleviated by dietary thiamine, is somewhat controversial, but may reflect the inhibitory effect of thiamine on BCKDK, relieving inhibition of BCKDH activity (Chaung et al, 2006; reviewed in Strauss et al, 2020, Biswas et al, 2019). Mandatory newborn screening programs include testing for MSUD, allowing for early intervention that is especially critical in cases of classic MSUD (Strauss et al, 2020)
Mutations in DLD, the E3 subunit shared with PDH and alpha-KGDH, affect the enzymatic activity of all three complexes and are responsible for a more severe disorder called dihydrolipoamide dehydrogenase deficiency (DLDD). DLLD generally results in death in infancy due to lactic acidosis (Taylor et al, 1978; reviewed in Ambrus, 2019).
PMID: 37432261, 31084571, 22291014, 11839747, 3004826, 10745006, 15166214, 15576032, 15946682, 20301495

Participating genes (sub-pathways included) (5): BCKDHA, BCKDHB, DBT, DLD, PPM1K